3-(4-methylphenylsulfonyl)-2-propenenitrile
Sus scrofa, Comparative Toxicogenomics Database, MeSH C434003

Interactions in context:
- 3-(4-methylphenylsulfonyl)-2-propenenitrile inhibits the reaction [fumonisin B1 results in increased expression of CASP10 mRNA] (PMID 32198028)
- 3-(4-methylphenylsulfonyl)-2-propenenitrile inhibits the reaction [[deoxynivalenol co-treated with Lipopolysaccharides] results in increased expression of CASP3 protein] (PMID 32877744)
- 3-(4-methylphenylsulfonyl)-2-propenenitrile inhibits the reaction [fumonisin B1 results in increased expression of CASP3 mRNA] (PMID 32198028)
- 3-(4-methylphenylsulfonyl)-2-propenenitrile inhibits the reaction [fumonisin B1 results in increased expression of CASP3 protein] (PMID 32198028)
- 3-(4-methylphenylsulfonyl)-2-propenenitrile inhibits the reaction [fumonisin B1 results in increased expression of CASP8 mRNA] (PMID 32198028)
- 3-(4-methylphenylsulfonyl)-2-propenenitrile inhibits the reaction [SZU-101 results in increased expression of IFIT1 mRNA] (PMID 27079946)
- 3-(4-methylphenylsulfonyl)-2-propenenitrile inhibits the reaction [SZU-101 results in increased expression of IFNB1 mRNA] (PMID 27079946)
- 3-(4-methylphenylsulfonyl)-2-propenenitrile inhibits the reaction [SZU-101 results in increased expression of IFNG mRNA] (PMID 27079946)
- 3-(4-methylphenylsulfonyl)-2-propenenitrile inhibits the reaction [SZU-101 results in increased expression of IL12B mRNA] (PMID 27079946)
- 3-(4-methylphenylsulfonyl)-2-propenenitrile inhibits the reaction [SZU-101 results in increased expression of IL1B mRNA] (PMID 27079946)
- 3-(4-methylphenylsulfonyl)-2-propenenitrile inhibits the reaction [deoxynivalenol promotes the reaction [Lipopolysaccharides results in increased expression of IL6 mRNA]] (PMID 32877744)
- 3-(4-methylphenylsulfonyl)-2-propenenitrile inhibits the reaction [SZU-101 results in increased expression of IL6 mRNA] (PMID 27079946)
- 3-(4-methylphenylsulfonyl)-2-propenenitrile inhibits the reaction [SZU-101 results in increased expression of IRF7 mRNA] (PMID 27079946)
- 3-(4-methylphenylsulfonyl)-2-propenenitrile inhibits the reaction [SZU-101 results in increased expression of ISG15 mRNA] (PMID 27079946)
- 3-(4-methylphenylsulfonyl)-2-propenenitrile inhibits the reaction [fumonisin B1 results in increased expression of MAPK10 mRNA] (PMID 32198028)
- 3-(4-methylphenylsulfonyl)-2-propenenitrile inhibits the reaction [fumonisin B1 results in increased expression of MAPK8 mRNA] (PMID 32198028)
- 3-(4-methylphenylsulfonyl)-2-propenenitrile inhibits the reaction [fumonisin B1 results in increased expression of MAPK8 protein] (PMID 32198028)
- 3-(4-methylphenylsulfonyl)-2-propenenitrile inhibits the reaction [fumonisin B1 results in increased expression of MAPK9 mRNA] (PMID 32198028)
- 3-(4-methylphenylsulfonyl)-2-propenenitrile inhibits the reaction [fumonisin B1 results in increased expression of NFKB1 mRNA] (PMID 32198028)
- 3-(4-methylphenylsulfonyl)-2-propenenitrile inhibits the reaction [fumonisin B1 results in increased expression of NFKB1 protein] (PMID 32198028)
- 3-(4-methylphenylsulfonyl)-2-propenenitrile results in decreased phosphorylation of and results in decreased degradation of NFKBIA protein (PMID 27079946)
- 3-(4-methylphenylsulfonyl)-2-propenenitrile inhibits the reaction [deoxynivalenol promotes the reaction [Lipopolysaccharides results in increased expression of NLRP3 protein]] (PMID 32877744)
- 3-(4-methylphenylsulfonyl)-2-propenenitrile inhibits the reaction [deoxynivalenol promotes the reaction [Lipopolysaccharides results in decreased expression of OCLN protein]] (PMID 32877744)
- 3-(4-methylphenylsulfonyl)-2-propenenitrile inhibits the reaction [SZU-101 results in increased expression of RELA protein] (PMID 27079946)
- 3-(4-methylphenylsulfonyl)-2-propenenitrile inhibits the reaction [deoxynivalenol promotes the reaction [Lipopolysaccharides results in decreased expression of TGFB1 mRNA]] (PMID 32877744)
- 3-(4-methylphenylsulfonyl)-2-propenenitrile inhibits the reaction [deoxynivalenol promotes the reaction [Lipopolysaccharides results in decreased expression of TJP1 protein]] (PMID 32877744)
- 3-(4-methylphenylsulfonyl)-2-propenenitrile inhibits the reaction [deoxynivalenol promotes the reaction [Lipopolysaccharides results in increased expression of TNF mRNA]] (PMID 32877744)

Effects on cell and tissue processes:
- 3-(4-methylphenylsulfonyl)-2-propenenitrile inhibits the reaction [fumonisin B1 results in increased apoptotic process], in Kidney, Cell Line (PMID 32198028)
- 3-(4-methylphenylsulfonyl)-2-propenenitrile inhibits the reaction [SZU-101 results in increased positive regulation of NF-kappaB transcription factor activity], in Macrophages, Alveolar, Cells, Cultured (PMID 27079946)
- 3-(4-methylphenylsulfonyl)-2-propenenitrile inhibits the reaction [lipopolysaccharide, Escherichia coli O111 B4 results in increased positive regulation of nitric oxide biosynthetic process], in Coronary Vessels (PMID 21375526)
- 3-(4-methylphenylsulfonyl)-2-propenenitrile inhibits the reaction [[lipopolysaccharide, Escherichia coli O111 B4 results in increased positive regulation of nitric oxide biosynthetic process] which results in increased abundance of Nitrites], in Coronary Vessels (PMID 21375526)
- 3-(4-methylphenylsulfonyl)-2-propenenitrile inhibits the reaction [lipopolysaccharide, Escherichia coli O111 B4 inhibits the reaction [15-Hydroxy-11 alpha,9 alpha-(epoxymethano)prosta-5,13-dienoic Acid results in increased positive regulation of vasoconstriction]], in Coronary Vessels (PMID 21375526)
- 3-(4-methylphenylsulfonyl)-2-propenenitrile inhibits the reaction [lipopolysaccharide, Escherichia coli O111 B4 inhibits the reaction [Potassium Chloride results in increased positive regulation of vasoconstriction]], in Coronary Vessels (PMID 21375526)
- 3-(4-methylphenylsulfonyl)-2-propenenitrile inhibits the reaction [Potassium Chloride results in increased positive regulation of vasoconstriction], in Coronary Vessels (PMID 21375526)
- 3-(4-methylphenylsulfonyl)-2-propenenitrile inhibits the reaction [SZU-101 results in decreased RNA-templated viral transcription], in Macrophages, Alveolar, Cells, Cultured (PMID 27079946)
- 3-(4-methylphenylsulfonyl)-2-propenenitrile inhibits the reaction [SZU-101 results in increased suppression of viral release by host], in Macrophages, Alveolar, Cells, Cultured (PMID 27079946)
